EC 4.2.3.B68: spiroalbatene synthase (BRENDA)

Protein:
- isolated from tropical soil; Allokutzneria albata, Allokutzneria albata DSM 44149 [Rinkel 2018]

Reaction and mechanism:
- geranylgeranyl diphosphate = spiroalbatene + diphosphate (cyclization mechanism from GGPP to spiroalbatene involving 1,14-cyclization to cation, followed by a 1,2-hydride migration, another 1,2-hydride shift, and ring closure, followed by a third 1,2-hydride shift and cyclization, yielding a cyclopropane intermediate, and opening of the three-membered ring with concomitant ring closure); Allokutzneria albata [Rinkel 2018]

Natural substrates and products:
- for spiroalbatene synthase, the pH- and Mn2+-dependent formation of the side product thunbergol is observed, which is biosynthetically linked to spiroalbatene; Allokutzneria albata, Allokutzneria albata DSM 44149 [Rinkel 2018]
- geranylgeranyl diphosphate -> spiroalbatene + diphosphate; Allokutzneria albata, Allokutzneria albata DSM 44149 [Rinkel 2018]

Substrates and products:
- the defined stereochemical anchors at the deuterated carbon atoms are used to solve the absolute configuration of spiroalbatene by determining the relative configurations of the stereospecifically deuterated products. Enzyme SaS can potentially yield ent-(S)-(+)-cembrene A from intermediate A.. Product identification by NMR spectroscopic analysis. Development of a method that uses the stereoselectively deuterated precursors (S)- and (R)-(1-13C,1-2H)FPP and (S)- and (R)-(1-13C,1-2H)GPP to determine the absolute configurations of terpenes; Allokutzneria albata, Allokutzneria albata DSM 44149 [Rinkel 2018]

Metals and ions:
- influence of the length of this salt bridge, likely by alteration of the tilt angle between helices G and F on the active-site architecture, with consequences for metal binding. A short salt bridge with participation of Asp seems to favor catalysis with Mn2+ while a long salt bridge with Glu fosters Mg2+ binding; Allokutzneria albata [Rinkel 2018]
- Mg2+ (activates); Allokutzneria albata [Rinkel 2018]
- Mn2+ (activates); Allokutzneria albata [Rinkel 2018]

Function:
- metabolism (spiroalbatene may be oxidized to an unknown product by a genetically clustered cytochrome P450); Allokutzneria albata [Rinkel 2018]

Source tissue:
- the enzyme seems to be not expressed in laboratory cultures; Allokutzneria albata [Rinkel 2018]

Variants:
- E179K (site-directed mutagenesis, inactive mutant); Allokutzneria albata [Rinkel 2018]
- E179Q (site-directed mutagenesis, the mutation results in strongly reduced activity with both metal cations compared to wild-type); Allokutzneria albata [Rinkel 2018]
- E193D (site-directed mutagenesis, the mutation results in reduced activity with Mg2+ compared to wild-type, or a complete loss of activity with Mn2+); Allokutzneria albata [Rinkel 2018]
- L72A (site-directed mutagenesis, the mutant variant of enzyme SaS gives no soluble protein); Allokutzneria albata [Rinkel 2018]
- P201T (site-directed mutagenesis, the mutant variant of SaS shows significantly reduced activity with both metal cofactors compared to wild-type); Allokutzneria albata [Rinkel 2018]
- P65A (site-directed mutagenesis, the mutation yields wild-type levels of enzyme, but the activity drops significantly with Mg2+ and Mn2+); Allokutzneria albata [Rinkel 2018]
- Q160E (site-directed mutagenesis, the mutant enzyme is well expressed, but shows no activity with either Mg2+ or Mn2+); Allokutzneria albata [Rinkel 2018]
- R145K (site-directed mutagenesis, the mutation results in reduced activity with Mg2+ compared to wild-type, or a complete loss of activity with Mn2+); Allokutzneria albata [Rinkel 2018]
- R145M (site-directed mutagenesis, the mutant variant shows only a slight decrease in activity for both metal cofactors compared to wild-type); Allokutzneria albata [Rinkel 2018]

pH optimum:
- 7.4-8.2 (assay at); Allokutzneria albata [Rinkel 2018]

Cloning:
- phylogenetic tree, recombinant expression of wild-type and mutant enzymes in Escherichia coli; Allokutzneria albata [Rinkel 2018]

Names used:
- SAS; Allokutzneria albata [Rinkel 2018]
- spiroalbatene synthase; Allokutzneria albata [Rinkel 2018]

References:
[Rinkel 2018] Rinkel, J.; Lauterbach, L.; Rabe, P.; Dickschat, J. Two diterpene synthases for spiroalbatene and cembrene A from allokutzneria albata (2018), Angew. Chem. Int. Ed. Engl., 57, 3238-3241 .